Target: PNMA6A
Organism: Homo sapiens
Identifier: P0CW24
Protein name: Paraneoplastic antigen-like protein 6A

Regulation collected from pathway and interaction resources:
Binding partners, no direction known: PNMA1 [HINT, HPRD, HuRI, IntAct, Lit-BM-17, SPIKE; PMID 33961781, 16169070, 25416956, 32296183, 14676191, 17145710]

Intercellular roles and location: intracellular